Secreted Chorismate Mutase from Xanthomonas arboricola pv. juglandis Attenuates Virulence and Walnut Blight Symptoms
A Secreted Chorismate Mutase from Xanthomonas arboricola pv. juglandis Attenuates Virulence and Walnut Blight Symptoms. Renata de A. B. Assis, et al. Int J Mol Sci. 2021 Oct;22(19):10374. PMC8508651, F1

(A) Bacterial PheA and CM domain composition. (B) Shikimate pathway in phytopathogens and plants. Red: plant enzymes. Purple: bacterial enzymes. PheA: prephenate dehydratase; Trp: tryptophan; PP: phenylpyruvate; Phe: phenylalanine; Tyr: tyrosine; CMs: secreted chorismate mutase; AS: anthranilate synthase; ICS: isochorismate synthase; CM1: plastidic chorismate mutase; CM2: cytosolic chorismate mutase; pCAT: plastidial cationic amino acid transporter []; EDS5: enhanced disease susceptibility 5 []; PAL: phenylalanine ammonia-lyase; 4HPP: 4-phenylpyruvate. In this model the bacterial secreted CM augments prephenate synthesis, while consuming precursors of salicylic acid, thus dampening plant immunity. Created in BioRender.com with information from Djamei et al. 2011, Qian et al. 2019, and Lefevere et al. 2020 [,,].
